Organism: Psychrobacter cryohalolentis (strain ATCC BAA-1226 / DSM 17306 / VKM B-2378 / K5)

Sub-pathway: L-leucine from 3-methyl-2-oxobutanoate
Step 2 of 4: 3-isopropylmalate dehydratase large subunit, gene leuC (Pcryo_1574), UniProt Q1QAF2, EC 4.2.1.33
  (2R,3S)-3-isopropylmalate = (2S)-2-isopropylmalate [RHEA:32287]
  Cofactors: [4Fe-4S] cluster
  Evidence for the pathway: by sequence model
Step 2 of 4: 3-isopropylmalate dehydratase small subunit, gene leuD (Pcryo_1573), UniProt Q1QAF3, EC 4.2.1.33
  (2R,3S)-3-isopropylmalate = (2S)-2-isopropylmalate [RHEA:32287]
  Evidence for the pathway: by sequence model
Step 3 of 4: 3-isopropylmalate dehydrogenase, gene leuB (Pcryo_1571), UniProt Q1QAF5, EC 1.1.1.85
  (2R,3S)-3-isopropylmalate + NAD(+) = 4-methyl-2-oxopentanoate + CO2 + NADH [RHEA:32271]
  Cofactors: Mg(2+), Mn(2+)
  Location: Cytoplasm
  Evidence for the pathway: by sequence model

Pathway: L-leucine biosynthesis (amino-acid biosynthesis) in Psychrobacter cryohalolentis (strain ATCC BAA-1226 / DSM 17306 / VKM B-2378 / K5).
